Pathway figure: Functional Constraints on Insect Immune System Components Govern Their Evolutionary Trajectories
Paper: Functional Constraints on Insect Immune System Components Govern Their Evolutionary Trajectories. Livio Ruzzante, et al. Mol Biol Evol. 2022 Jan;39(1):msab352. PMC8788225, F4

Caption: Pairwise comparisons of immune family expression similarity and evolutionary similarity. Evolutionary similarities (based on feature metric medians) of pairs of gene families are compared with their expression similarities at (A) fine-scale resolution and (B) broad-scale resolution. Pairs of families with significant (P<0.05) gene expression co-occurrence scores are shown with purple circles, with nonsignificant pairs shown in gray, and with circle sizes scaled by the P value. Family acronyms are defined in and are colored according to categories defined based on their putative roles in the principal immune phases: classical recognition (red), other recognition (blue), pathway signaling (bright green), pathway modulation (purple), cascade modulation (orange), antimicrobial effectors (pink), effector enzymes (olive green), autophagy (dark cyan), RNAi (black), cytokines (brown), and toll receptors (dark green).
